Reaction: 2 Guaiacol + trans-5-Phenyl-4-pentenyl hydroperoxide <-> H2O + 3,3'-Dimethoxydipheno-4,4'-quinone + 5-Phenyl-4E-pentenol (SABIO-RK)

Homo sapiens: prostaglandin-endoperoxide synthase (EC 1.14.99.1), PTGS2 (P35354). Source: Role of Asn-382 and Thr-383 in activation and inactivation of human prostaglandin H synthase cyclooxygenase catalysis (PMID 14625295).
  trans-5-Phenyl-4-pentenyl hydroperoxide + Guaiacol => H2O + 3,3'-Dimethoxydipheno-4,4'-quinone + 5-Phenyl-4E-pentenol; cofactor Heme; rate law Michaelis-Menten; recombinant; pH 8, 23 °C; concentration(Heme) 1e-06 M, concentration(Guaiacol) 5.7e-05 M, Km(trans-5-Phenyl-4-pentenyl hydroperoxide) 1.63e-05 ± 2.1e-06 M
  Guaiacol + trans-5-Phenyl-4-pentenyl hydroperoxide => 3,3'-Dimethoxydipheno-4,4'-quinone + 5-Phenyl-4E-pentenol + H2O; cofactor Heme
  trans-5-Phenyl-4-pentenyl hydroperoxide + Guaiacol => H2O + 5-Phenyl-4E-pentenol + 3,3'-Dimethoxydipheno-4,4'-quinone; cofactor Heme
  Guaiacol + trans-5-Phenyl-4-pentenyl hydroperoxide => 3,3'-Dimethoxydipheno-4,4'-quinone + H2O + 5-Phenyl-4E-pentenol; cofactor Heme
  Guaiacol + trans-5-Phenyl-4-pentenyl hydroperoxide => H2O + 3,3'-Dimethoxydipheno-4,4'-quinone + 5-Phenyl-4E-pentenol; cofactor Heme
Homo sapiens: prostaglandin-endoperoxide synthase (EC 1.14.99.1), PTGS2 (P35354). Source: Role of Tyr348 in Tyr385 radical dynamics and cyclooxygenase inhibitor interactions in prostaglandin H synthase-2 (PMID 16401081).
  Guaiacol + trans-5-Phenyl-4-pentenyl hydroperoxide => H2O + 5-Phenyl-4E-pentenol + 3,3'-Dimethoxydipheno-4,4'-quinone; cofactor Heme
  values for mutant hPGHS-2 (Y348F/Y504F), pH 8.0, 23.0 °C: Km(trans-5-Phenyl-4-pentenyl hydroperoxide) 0.000266 M